Organism: Homo sapiens
Source: CollecTRI2
Regulator class: DNA-binding transcription factor
Content: signed links from curated resources and from text mining of abstracts (ExTRI2); counts in brackets are statements of an increase or a decrease

Activated targets (1):
- IL2 (interleukin 2): ExTRI2; PMID 21915344

Repressed targets (6):
- IL1RN (interleukin 1 receptor antagonist): ExTRI2; PMID 10570287
- IL6 (interleukin 6): ExTRI2; PMID 10570287
- IFNB1 (interferon beta 1): ExTRI2; PMID 9405619
- CXCL8 (C-X-C motif chemokine ligand 8): ExTRI2, GEREDB (0 up, 2 down); PMID 9405619
- IL1B (interleukin 1 beta): ExTRI2; PMID 10570287
- IL1A (interleukin 1 alpha): ExTRI2; PMID 10570287

Targets with no sign in the literature, given a negative sign by the database's default rules (1):
- PSME3 (proteasome activator subunit 3): ExTRI2; PMID 30816488

Regulator: NFKBIE (NFKB inhibitor epsilon)
